ZUO1 (SGD:S000003517)
GO-CAM causal activity model. Organism: Saccharomyces cerevisiae S288C.

Annotated activities:
- ZUO1 has G-quadruplex DNA binding; part of G-quadruplex DNA formation [direct assay, mutant phenotype: PMID 32764578, PMID 41182900]
- ZUO1 acts in ribosomal subunit export from nucleus [mutant phenotype: PMID 20368619]
- ZUO1 acts in 'de novo' cotranslational protein folding [mutant phenotype: PMID 11274393]
- ZUO1 acts in translational frameshifting [mutant phenotype: PMID 16607023]
- ZUO1 acts in regulation of translational fidelity [mutant phenotype: PMID 15456889]
- ZUO1 acts in rRNA processing [mutant phenotype: PMID 20368619]
- ZUO1 acts in negative regulation of translational elongation [mutant phenotype: PMID 42486080]
- ZUO1 acts in mRNA destabilization [mutant phenotype: PMID 42486080]
- ZUO1 has ribosome binding [direct assay: PMID 25380751]
Other statements:
- ZUO1 (located in cytoplasm) [direct assay: PMID 20368619]
- ZUO1 (located in cytoplasm) [high throughput direct assay: PMID 11914276]
- ZUO1 (located in mitochondrion) [high throughput direct assay: PMID 14576278]
- ZUO1 (located in mitochondrion) [high throughput direct assay: PMID 16823961]
- ZUO1 (located in nucleolus) [mutant phenotype: PMID 20368619]
- ZUO1 (located in ribosome) [direct assay: PMID 17242366]